L-proline biosynthesis in Synechococcus sp. (strain JA-3-3Ab) (Cyanobacteria bacterium Yellowstone A-Prime)

Class: Amino-acid biosynthesis

Sub-pathway: L-glutamate 5-semialdehyde from L-glutamate
Step 1 of 2: Glutamate 5-kinase, gene proB (CYA_2177), UniProt Q2JSQ2, EC 2.7.2.11
  L-glutamate + ATP = L-glutamyl 5-phosphate + ADP [RHEA:14877]
  Location: Cytoplasm
  Function: Catalyzes the transfer of a phosphate group to glutamate to form L-glutamate 5-phosphate.
  Evidence for the pathway: by sequence model
Step 2 of 2: Gamma-glutamyl phosphate reductase, gene proA (CYA_2820), UniProt Q2JQB4, EC 1.2.1.41
  L-glutamate 5-semialdehyde + phosphate + NADP(+) = L-glutamyl 5-phosphate + NADPH + H(+) [RHEA:19541]
  Location: Cytoplasm
  Evidence for the pathway: by sequence model
